GRK1
Organism: Homo sapiens
Identifier: Q15835
Protein name: Rhodopsin kinase GRK1

Regulation collected from pathway and interaction resources:
1. GRK1 (Rhodopsin kinase GRK1) inhibits GRK1 [HPRD, HPRD-phos, Kinexus, PhosphoSite, SIGNOR, dbPTM, iPTMnet, phosphoELM; PMID 1527025, 15946941, 18339619]
2. PRKACA (cAMP-dependent protein kinase catalytic subunit alpha) acts on GRK1 [HPRD, Kinexus, PhosphoSite, iPTMnet, phosphoELM; PMID 15946941]
3. Signalling regulators without a cited paper, each acts on GRK1: PRKX, PRKY [HPRD, PhosphoSite, phosphoELM]
4. Phosphorylation at Ser5 by GRK1 [KEA; PMID 18339619]
5. Phosphorylation at Thr8 by GRK1 [KEA; PMID 18339619]
6. Phosphorylation at Ser21 by GRK1 [HPRD, KEA, PhosphoSite, SIGNOR, phosphoELM; PMID 1527025, 15946941]; PRKACA [HPRD, KEA, PhosphoSite, phosphoELM; PMID 15946941]; PRKX [HPRD, PhosphoSite, phosphoELM]; PRKY [HPRD, PhosphoSite, phosphoELM]
7. Phosphorylation at Ser491 by GRK1 [HPRD, KEA, SIGNOR; PMID 1527025]
8. Phosphorylation at Thr492 by GRK1 [HPRD, KEA, SIGNOR; PMID 1527025]

Intercellular roles and location: intracellular, receptor, transmembrane